Compound: (22R,23R)-22,23-Dihydroxycampesterol
KEGG compound C16252

[Properties]
* Formula: C28H48O3
* Exact mass: 432.3603
* Mol weight: 432.68

[Reactions]
* 22alpha-Hydroxy-campesterol + [Reduced NADPH---hemoprotein reductase] + Oxygen <=> (22R,23R)-22,23-Dihydroxycampesterol + [Oxidized NADPH---hemoprotein reductase] + H2O (R07786, EC 1.14.14.147)
* (22R,23R)-22,23-Dihydroxycampesterol <=> (22R,23R)-22,23-Dihydroxy-campest-4-en-3-one (R07789)

[Pathways]
* Brassinosteroid biosynthesis (map00905)

[Classification]
* Lipids > ST  Sterol lipids > ST01 Sterols > ST0103 Ergosterols and C24-methyl derivatives

[Cross-references]
* PubChem: 47205560
* ChEBI: 80401
* LIPIDMAPS: LMST01031125
* NIKKAJI: J727.002J
